Suclg1, succinate-CoA ligase, GDP-forming, alpha subunit (Mus musculus)

Lipid-related gene in the LIPID MAPS Proteome Database (LMP004839). Gene ID 56451. UniProt Q9WUM5.

Synonyms: 1500000I01Rik; Sucla1
Alternate names: succinyl-CoA ligase [ADP/GDP-forming] subunit alpha, mitochondrial; SCS-alpha; succinyl-CoA synthetase subunit alpha; succinyl-CoA ligase [GDP-forming] subunit alpha, mitochondrial
Map Location: 6 6 C3
EC Number: 6.2.1.4
Catalytic Activity: ATP + succinate + CoA = ADP + phosphate + succinyl-CoA.
Catalytic Activity: GTP + succinate + CoA = GDP + phosphate + succinyl-CoA.
Function: Catalyzes the ATP- or GTP-dependent ligation of succinate and CoA to form succinyl-CoA. The nature of the beta subunit determines the nucleotide specificity (By similarity). {ECO:0000250}.
Pathway: Carbohydrate metabolism; tricarboxylic acid cycle.
Similarity: Belongs to the succinate/malate CoA ligase alpha subunit family. {ECO:0000305}.
Subcellular Location: Mitochondrion {ECO:0000250}.
Subunit: Heterodimer of an alpha and a beta subunit. {ECO:0000250}.
KEGG pathways: Carbon metabolism; Citrate cycle (TCA cycle)
GO function: ATP citrate synthase activity (IEA); cofactor binding (IEA); GDP binding (IEA); GTP binding (IEA); poly(A) RNA binding (IEA); succinate-CoA ligase (ADP-forming) activity (IEA); succinate-CoA ligase (GDP-forming) activity (IEA)
GO process: succinate metabolic process (IEA); succinyl-CoA metabolic process (IEA); tricarboxylic acid cycle (IEA)
GO component: extracellular vesicular exosome (IEA); mitochondrial inner membrane (IDA); mitochondrion (IDA); succinate-CoA ligase complex (GDP-forming) (IEA)
Domains: ATP-citrate lyase/succinyl-CoA ligase; ATP-citrate lyase/succinyl-CoA ligase, active site; CoA-binding; NAD(P)-binding domain; Succinyl-CoA ligase, alpha subunit; Succinyl-CoA synthetase-like